Receptor: Nr1h3
Organism: Mus musculus
Protein name: Oxysterols receptor LXR-alpha

Ligands in cell-cell communication lists:
1. 24-Hydroxycholesterol: listed by MEBOCOST; metabolite nuclear receptor
2. 25-Hydroxycholesterol: listed by MEBOCOST; metabolite nuclear receptor; PMID 20615454
3. 27-Hydroxycholesterol: listed by MEBOCOST; metabolite nuclear receptor
4. Desmosterol: listed by MEBOCOST; metabolite nuclear receptor
5. Desmosterol (made or released through Dhcr7): listed by CellChatDB v2; Desmosterol signalling; non-protein signaling